Complex: DNA replication factor C complex, RFC1 variant
Organism: Saccharomyces cerevisiae S288C
Complex Portal accession: CPX-545
Also called: RFC; RFC complex; Activator 1 complex; RFC Heteropentamer
Assembly: Heteropentamer

DNA-dependent ATPase that functions with PCNA (CPX-544) to confer processivity on DNA polymerase delta. RFC uses the energy of ATP binding and hydrolysis to recruit PCNA to DNA, break one clamp interface, and topologically link the clamp to primed template DNA during the duplication of chromosomal DNA prior to cell division. After loading PCNA, RFC then dissociates, allowing PCNA to function with Pol-delta

Properties: RFC consists of five subunits in a spiral arrangement, each subunit being AAA+ family proteins, and the complex contains four ATP sites located at subunit interfaces. A cavity exists in the center of this protein spiral that accommodates double-stranded DNA. Conserved polar and positively charged residues line the cavity and interact with DNA. There is a gap between two subunits, RFC1 and RFC5, which may provide an exit path for single-stranded DNA from the central cavity.

Gene Ontology: DNA replication factor C complex (GO:0005663); ATP binding (GO:0005524); DNA-dependent DNA replication (GO:0006261); DNA clamp loader activity (GO:0003689); DNA binding (GO:0003677)

Components:
RFC5 (Replication factor C subunit 5, UniProt P38251), 1 copy
RFC3 (Replication factor C subunit 3, UniProt P38629), 1 copy
RFC1 (Replication factor C subunit 1, UniProt P38630), 1 copy
RFC4 (Replication factor C subunit 4, UniProt P40339), 1 copy
RFC2 (Replication factor C subunit 2, UniProt P40348), 1 copy

Evidence: biological system reconstruction evidence based on inference from background scientific knowledge used in manual assertion (ECO:0005547)
References: PMID 15952889